sedolisin
EC 3.4.21.100
Class: Hydrolases > Acting on peptide bonds (peptidases) > Serine endopeptidases
Also called: Pseudomonas sp. pepstatin-insensitive carboxyl proteinase; pseudomonapepsin; pseudomonalisin; sedolysin

[Reaction]
Hydrolysis of the B chain of insulin at -Glu13!Ala-, -Leu15!Tyr- and -Phe25!Tyr-, and angiotensin I at -Tyr4!Ile-. A good synthetic substrate is Lys-Pro-Ile-Glu-Phe!Phe(NO2)-Arg-Leu.

[Comment]
An enzyme secreted by Pseudomonas sp. No. 101. Optimum pH is 4. It is distinguished from xanthomonapepsin by its insensitivity to EPNP and from scytalidopepsin B by this property and by its unrelated amino-acid sequence. Inhibited by tyrostatin, a peptide aldehyde [2]. Type example of peptidase family S53.

[Orthologs]
pseudomonalisin (K05998)

[History]
EC 3.4.21.100 created 1995 as EC 3.4.23.37, transferred 2001 to EC 3.4.21.100, modified 2003

[References]
Oda K et al. Purification and properties of a pepstatin-insensitive carboxyl proteinase from a gram-negative bacterium. Biochim Biophys Acta 923:463-9 (1987) PMID:3548827
Oda K et al. Substrate specificity and kinetic properties of pepstatin-insensitive carboxyl proteinase from Pseudomonas sp. No. 101. Biochim Biophys Acta 1120:208-14 (1992) PMID:1562589
Wlodawer A et al. Carboxyl proteinase from Pseudomonas defines a novel family of subtilisin-like enzymes. Nat Struct Biol 8:442-6 (2001) PMID:11323721
Wlodawer A et al. Structural and enzymatic properties of the sedolisin family of serine-carboxyl peptidases. Acta Biochim Pol 50:81-102 (2003) PMID:12673349
